Reaction: S-adenosyl-L-homocysteine (MNXM1102167) + tRNA containing thymine (MNXM5315) = S-adenosyl-L-methionine (MNXM1363767) + tRNA uridine (MNXM96319)
Not balanced or not checked.
Compounds:
- S-adenosyl-L-homocysteine (MNXM1102167; chebi:57856), C14H20N6O5S, charge 0, SMILES NC1=NC=NC2=C1N=CN2[C@@H]1O[C@H](CSCC[C@H]([NH3+])C(=O)[O-])[C@@H](O)[C@H]1O
- tRNA containing thymine (MNXM5315; chebi:17218)
- S-adenosyl-L-methionine (MNXM1363767; chebi:59789), C15H23N6O5S, charge 1, SMILES C[S+](CC[C@H]([NH3+])C(=O)[O-])C[C@H]1O[C@@H](N2C=NC3=C2N=CN=C3N)[C@H](O)[C@@H]1O
- tRNA uridine (MNXM96319; keggC:C00868), C19H29N2O21P3*2, charge 0, SMILES [*][C@@H]1O[C@H](COP(=O)(O)O[C@H]2[C@@H](O)[C@H](N3C=CC(=O)NC3=O)O[C@@H]2COP(=O)(O)O[C@H]2[C@@H](O)[C@H]([*])O[C@@H]2COP(=O)(O)O)[C@@H](O)[C@H]1O

The same reaction in each source database:
- ModelSEED: S-Adenosyl-L-methionine + tRNA uridine = S-Adenosyl-homocysteine + tRNA containing thymine

Names: S-Adenosyl-L-methionine:tRNA (uracil-5-)-methyltransferase; tRNA (uracil(54)-C(5))-methyltransferase
EC numbers: 2.1.1.35 (tRNA (uracil(54)-C(5))-methyltransferase)
Source identifiers: ModelSEED rxn11547
MetaNetX MNXR136691
